A compound

Properties:
  Formula: C71H116N2O18P2
  Exact mass: 1346.7698
  Mol weight: 1347.63

Reactions:
  UDP-N-acetyl-D-mannosaminouronate + N-Acetyl-D-glucosaminyldiphosphoundecaprenol <=> this compound + UDP (R04477, EC 2.4.1.180)
  this compound + dTDP-4-acetamido-4,6-dideoxy-alpha-D-galactose <=> 4-Acetamido-4,6-dideoxy-alpha-D-galactosyl-(1->4)-N-acetyl-beta-D-mannosaminuronosyl-(1->4)-N-acetyl-alpha-D-glucosaminyl-diphospho-ditrans,octacis-undecaprenol + dTDP (R10303, EC 2.4.1.325)

Classification:
  Lipids > PR  Prenol lipids > PR03 Polyprenols > PR0303 Bactoprenol diphosphates

This compound is N-Acetyl-beta-D-mannosaminuronosyl-(1->4)-N-acetyl-alpha-D-glucosaminyl-diphospho-ditrans,octacis-undecaprenol.
KEGG compound C20497
Also called: Und-PP-GlcNAc-ManNAcA; Lipid II

Cross-references:
  PubChem: 172232246
  LIPIDMAPS: LMPR03030011
